Alternate Carbon Metabolism in Geobacter metallireducens GS-15
Subsystem of iAF987, a genome-scale metabolic model of Geobacter metallireducens GS-15. It holds 42 reactions and 39 genes.

1. Arabinose-5-phosphate isomerase, EC 5.3.1.13
   D-Ribulose 5-phosphate <-> D-Arabinose 5-phosphate  (cytosol)
   Genes: kdsD [Gmet_1278]

2. Alcohol dehydrogenase (methanol), EC 1.1.1.244
   Methanol + Nicotinamide adenine dinucleotide <-> Formaldehyde + H+ + Nicotinamide adenine dinucleotide - reduced  (cytosol)
   Genes: Gmet_1053

3. Alcohol dehydrogenase (ethanol), EC 1.1.1.71, 1.1.1.1
   Ethanol + Nicotinamide adenine dinucleotide <-> Acetaldehyde + H+ + Nicotinamide adenine dinucleotide - reduced  (cytosol)
   Genes: Gmet_1046 or Gmet_1053

4. Acetaldehyde:ferredoxin oxidoreductase
   Acetaldehyde + Ferredoxin (oxidized form 4:2) + H2O -> Acetate + Ferredoxin (reduced form 4:2) + 3 H+  (cytosol)
   Genes: aorA [Gmet_1045]

5. Butyraldehyde:ferredoxin oxidoreductase
   Butanal + Ferredoxin (oxidized form 4:2) + H2O <-> Butyrate (n-C4:0) + Ferredoxin (reduced form 4:2) + 3 H+  (cytosol)
   Genes: aorA [Gmet_1045]

6. Pyruvate synthase
   2-Oxobutanoate + Coenzyme A + Ferredoxin (oxidized form 4:2) <-> CO2 + Ferredoxin (reduced form 4:2) + H+ + Propanoyl-CoA  (cytosol)
   Genes: vorA [Gmet_1307] and vorB [Gmet_1308] and vorC [Gmet_1309] and vorD [Gmet_1306]

7. Propanal:ferredoxin oxidoreductase
   Ferredoxin (oxidized form 4:2) + H2O + Propanal <-> Ferredoxin (reduced form 4:2) + 3 H+ + Propionate (n-C3:0)  (cytosol)
   Genes: aorA [Gmet_1045]

8. 4-methyl-2-oxopentaoate dehydrogenase (ferredoxin)
   4-Methyl-2-oxopentanoate + Coenzyme A + Ferredoxin (oxidized form 4:2) <-> CO2 + Ferredoxin (reduced form 4:2) + H+ + Isovaleryl-CoA  (cytosol)
   Genes: vorA [Gmet_1307] and vorB [Gmet_1308] and vorC [Gmet_1309] and vorD [Gmet_1306]

9. 3-methyl-2-oxobutanoate dehydrogenase (ferredoxin)
   3-Methyl-2-oxobutanoate + Coenzyme A + Ferredoxin (oxidized form 4:2) <-> CO2 + Ferredoxin (reduced form 4:2) + H+ + Isobutyryl-CoA  (cytosol)
   Genes: vorA [Gmet_1307] and vorB [Gmet_1308] and vorC [Gmet_1309] and vorD [Gmet_1306]

10. 3-methyl-2-oxopentanoate dehydrogenase (ferredoxin)
   (S)-3-Methyl-2-oxopentanoate + Coenzyme A + Ferredoxin (oxidized form 4:2) <-> 2-Methylbutanoyl-CoA + CO2 + Ferredoxin (reduced form 4:2) + H+  (cytosol)
   Genes: vorA [Gmet_1307] and vorB [Gmet_1308] and vorC [Gmet_1309] and vorD [Gmet_1306]

11. 3-Methylbutanoyl-CoA:(acceptor) 2,3-oxidoreductase, EC 1.3.99.10, 1.3.8.7, 1.3.8.4
   Flavin adenine dinucleotide oxidized + Isovaleryl-CoA <-> 3-Methylbut-2-enoyl-CoA + Flavin adenine dinucleotide reduced  (cytosol)
   Genes: Gmet_3289

12. 3-oxoacid CoA-transferase (Succinyl-CoA: 3-methylbutanoate)
   3-Methylbutanoic acid + Succinyl-CoA <-> Isovaleryl-CoA + Succinate  (cytosol)
   Genes: Gmet_2054 or Gmet_3294 or Gmet_3304

13. Methylisocitrate lyase, EC 4.1.3.30
   Methylisocitrate <-> Pyruvate + Succinate  (cytosol)
   Genes: prpB [Gmet_1122]

14. 2-methylcitrate synthase, EC 2.3.3.5
   H2O + Oxaloacetate + Propanoyl-CoA -> 2-Methylcitrate + Coenzyme A + H+  (cytosol)
   Genes: Gmet_1124

15. 2-methylcitrate dehydratase, EC 4.2.1.79
   2-Methylcitrate -> Cis-2-Methylaconitate + H2O  (cytosol)
   Genes: prpD [Gmet_1123]

16. 2-methylisocitrate dehydratase, EC 4.2.1.99
   Cis-2-Methylaconitate + H2O -> Methylisocitrate  (cytosol)
   Genes: acnA [Gmet_1016] or acnB [Gmet_1912] or Gmet_2763

17. Alcohol dehydrogenase Propanal, EC 1.1.1.202, 1.1.1.21, 1.1.1.2, 1.1.1.1, 1.1.1.51
   H+ + Nicotinamide adenine dinucleotide - reduced + Propanal <-> Nicotinamide adenine dinucleotide + 1-Propanol  (cytosol)
   Genes: Gmet_1046 or Gmet_1053

18. Alcohol dehydrogenase (butanol), EC 1.1.1.-
   Butanol + Nicotinamide adenine dinucleotide <-> Butanal + H+ + Nicotinamide adenine dinucleotide - reduced  (cytosol)
   Genes: Gmet_1046 or Gmet_1053

19. Glycolaldehyde dehydrogenase, EC 1.2.1.21
   Glycolaldehyde + H2O + Nicotinamide adenine dinucleotide -> Glycolate + 2 H+ + Nicotinamide adenine dinucleotide - reduced  (cytosol)

20. Glycolate oxidase
   Glycolate + Menaquinone 8 -> Glyoxylate + Menaquinol 8  (cytosol)
   Genes: larD [Gmet_3245] and larF [Gmet_3246]

21. Glycolate dehydrogenase (NAD), EC 1.1.1.79, 1.1.1.26, 1.1.1.29
   Glyoxylate + H+ + Nicotinamide adenine dinucleotide - reduced -> Glycolate + Nicotinamide adenine dinucleotide  (cytosol)
   Genes: ghr [Gmet_3011]

22. Glycine transaminase, EC 2.6.1.4, 2.6.1.44
   L-Glutamate + Glyoxylate <-> 2-Oxoglutarate + Glycine  (cytosol)
   Genes: Gmet_3173

23. Glucuronate isomerase (D-glucuronate), EC 5.3.1.12
   D-Glucuronate <-> D-Fructuronate  (cytosol)
   Genes: Gmet_0451

24. Glucuronate isomerase (D-galacturonate), EC 5.3.1.12
   D-Galacturonate <-> D-Tagaturonate  (cytosol)
   Genes: Gmet_0451

25. Hexokinase (D-mannose:ATP), EC 2.7.1.1, 2.7.1.7
   ATP + D-Mannose -> ADP + H+ + D-Mannose 6-phosphate  (cytosol)
   Genes: mak [Gmet_2805]

26. Hexokinase (D-fructose:ATP), EC 2.7.1.1, 2.7.1.4
   ATP + D-Fructose -> ADP + D-Fructose 6-phosphate + H+  (cytosol)
   Genes: mak [Gmet_2805]

27. Acyl-CoA dehydrogenase (pentanoyl-CoA)
   Flavin adenine dinucleotide oxidized + Pentanoyl-CoA <-> Flavin adenine dinucleotide reduced + Pent-2-enoyl-CoA  (cytosol)
   Genes: Gmet_1715 or Gmet_2199 or Gmet_3306 or Gmet_2270 or Gmet_2211 or Gmet_3307 or Gmet_1710 or Gmet_2198

28. UDPglucose 4-epimerase, EC 5.1.3.2
   UDPglucose <-> UDPgalactose  (cytosol)
   Genes: galE-1 [Gmet_2329] or galE-2 [Gmet_1486]

29. UDPglucose--hexose-1-phosphate uridylyltransferase, EC 2.7.7.12
   Alpha-D-Galactose 1-phosphate + UDPglucose <-> D-Glucose 1-phosphate + UDPgalactose  (cytosol)
   Genes: galT [Gmet_3176]

30. Amylomaltase (maltotriose), EC 2.4.1.25
   Maltose + Maltotriose -> D-Glucose + Maltotetraose  (cytosol)
   Genes: malQ [Gmet_2391]

31. Amylomaltase (maltotetraose), EC 2.4.1.25
   Maltose + Maltotetraose -> D-Glucose + Maltopentaose  (cytosol)
   Genes: malQ [Gmet_2391]

32. Amylomaltase (maltopentaose), EC 2.4.1.25
   Maltose + Maltopentaose -> D-Glucose + Maltohexaose  (cytosol)
   Genes: malQ [Gmet_2391]

33. Amylomaltase (maltohexaose), EC 2.4.1.25
   Maltose + Maltohexaose -> D-Glucose + Maltoheptaose  (cytosol)
   Genes: malQ [Gmet_2391]

34. Maltooligosyltrehalose synthase (maltoheptaose)
   Maltoheptaose -> Maltopentaosyltrehalose  (cytosol)
   Genes: Gmet_3468

35. Maltooligosyltrehalose trehalohydrolase (maltopentaosyltrehalose)
   H2O + Maltopentaosyltrehalose -> Maltopentaose + Trehalose  (cytosol)
   Genes: treZ [Gmet_3467]

36. Maltooligosyltrehalose synthase (maltopentaose)
   Maltopentaose -> Maltotriosyltrehalose  (cytosol)
   Genes: Gmet_3468

37. Maltooligosyltrehalose trehalohydrolase (maltotriosyltrehalose)
   H2O + Maltotriosyltrehalose -> Maltotriose + Trehalose  (cytosol)
   Genes: treZ [Gmet_3467]

38. Maltose trehalose isomerase, EC 5.4.99.16
   Trehalose <-> Maltose  (cytosol)
   Genes: treS [Gmet_3469]

39. Maltooligosyltrehalose synthase (maltohexaose)
   Maltohexaose -> Maltotetraosyltrehalose  (cytosol)
   Genes: Gmet_3468

40. Maltooligosyltrehalose trehalohydrolase (maltotetraosyltrehalose)
   H2O + Maltotetraosyltrehalose -> Maltotetraose + Trehalose  (cytosol)
   Genes: treZ [Gmet_3467]

41. Maltooligosyltrehalose synthase (maltotetraose)
   Maltotetraose -> Maltosyltrehalose  (cytosol)
   Genes: Gmet_3468

42. Maltooligosyltrehalose trehalohydrolase (maltosyltrehalose)
   H2O + Maltosyltrehalose -> Maltose + Trehalose  (cytosol)
   Genes: treZ [Gmet_3467]